TRBC2 (Homo sapiens): relations recorded in Comparative Toxicogenomics Database

TRBC2 is affected by Delta(9)-tetrahydrocannabinol [PMID 32103029]; carbamazepine [PMID 25979313]; ethylparaben [PMID 37690743]; valproic acid [PMID 25979313].